Reaction: a trans-keto-C61-meroacyl-adenylate + diphosphate + a soluble [acyl-carrier protein] = a trans-keto-C61-meroacyl-[acp] + ATP + H2O
Mass and charge balanced.
Compounds:
- a trans-keto-C61-meroacyl-adenylate (MNXM11199; metacycM:CPD1G-408), C70H127N5O9P, charge -1, SMILES CCCCCCCCCCCCCCCCCC(C)C(=O)CCCCCCCCCCCCCCCCC(C)C1CC1CCCCCCCCCCCCCCCCCCC(=O)OP(=O)([O-])OC[C@H]1O[C@@H](N2C=NC3=C(N)N=CN=C32)[C@H](O)[C@@H]1O
- diphosphate (MNXM11; chebi:33019), HO7P2, charge -3, SMILES [H]OP(=O)([O-])OP(=O)([O-])[O-]
- a soluble [acyl-carrier protein] (MNXM740695; metacycM:ACP), C14H25N3O8PS*2, charge -1, SMILES [*]N[C@@H](COP(=O)([O-])OCC(C)(C)[C@@H](O)C(=O)NCCC(=O)NCCS)C([*])=O
- a trans-keto-C61-meroacyl-[acp] (MNXM13083; metacycM:trans-20-CP-22-Me-39-keto-40-Me-C61-ACPs), C74H139N3O10PS*2, charge -1, SMILES [*]N[C@@H](COP(=O)([O-])OCC(C)(C)[C@@H](O)C(=O)NCCC(=O)NCCSC(=O)CCCCCCCCCCCCCCCCCC[C@H]1C[C@@H]1C(C)CCCCCCCCCCCCCCCCC(=O)C(C)CCCCCCCCCCCCCCCCC)C([*])=O
- ATP (MNXM3; chebi:30616), C10H12N5O13P3, charge -4, SMILES NC1=NC=NC2=C1N=CN2[C@@H]1O[C@H](COP(=O)([O-])OP(=O)([O-])OP(=O)([O-])[O-])[C@@H](O)[C@H]1O
- H2O (WATER; mnx:WATER), H2O, charge 0, SMILES [H]O[H]

The same reaction in each source database:
- MetaCyc: a trans-keto-C61-meroacyl-[acp] + ATP + H2O => a trans-keto-C61-meroacyl-adenylate + diphosphate + a soluble [acyl-carrier protein]

Names: trans-keto-C61-meroacyl-[acp] synthetase
EC numbers: 6.2.1
Source identifiers: MetaCyc RXN1G-4143
MetaNetX MNXR123568
